# hsa-miR-6078

Organism: Homo sapiens
Source: miRTarBase
Content: experimentally tested microRNA to target interactions; genes are those of the organism named

Weak evidence from HITS-CLIP, PMID 19536157 (1):
- IGF2 (insulin like growth factor 2)

Weak evidence from HITS-CLIP, PMID 23313552 (3):
LUZP2, PER2, USP15

Weak evidence from HITS-CLIP, PMID 23706177 (1):
- ZNF638 (zinc finger protein 638)

Weak evidence from HITS-CLIP, PMID 23824327 (11):
ATOH8, TMEM198, TRAPPC2, METTL21A, ZNF141, PPEF2, GLRX2, RPP14, ZNF285, SMIM14, CYP27C1

Weak evidence from HITS-CLIP, PMID 27418678 (2):
ANO8, MDM4

Weak evidence from PAR-CLIP, PMID 20371350 (1):
- VAV3 (vav guanine nucleotide exchange factor 3)

Weak evidence from PAR-CLIP, PMID 22012620 (3):
CRISPLD2, VN1R1, PSMB2

Weak evidence from PAR-CLIP, PMID 22291592 (1):
TLK2

Weak evidence from PAR-CLIP, PMID 23446348 (1):
TARP

Weak evidence from PAR-CLIP, PMID 26701625 (2):
FOXK1 TOLLIP
